Organism: Homo sapiens
Assembly: Heterotetramer

Components:
GTP(4-) (CHEBI:37565)
KRAS (GTPase KRas, UniProt P01116), 2 copies
RAF1 (RAF proto-oncogene serine/threonine-protein kinase, UniProt P04049), 2 copies

Disease: Colorectal cancer [MIM:114500]: A complex disease characterized by malignant lesions arising from the inner wall of the large intestine (the colon) and the rectum. Genetic alterations are often associated with progression from premalignant lesion (adenoma) to invasive adenocarcinoma. Risk factors for cancer of the colon and rectum include colon polyps, long-standing ulcerative colitis, and genetic family history.
EC: 2.7.11.1, 3.6.5.2
Rhea reactions: RHEA:17989, RHEA:46608, RHEA:19669
PDB structures: 6XHA, 6XGV, 6XI7, 6XHB, 6XGU, 6VJJ, 8T75, 8T74, 8EPW
Evidence: physical interaction evidence used in manual assertion (ECO:0000353); intact:EBI-22297513
References: PMID 37516774, PMID 39138901, PMID 33608534, PMID 34830757, PMID 38111008

Complex: KRAS-RAF1, MAPK-cascade signal initiation complex
Complex Portal accession: CPX-26693
Also called: RASK2-RAF1 complex; KRAS2-RAF complex

Serine/threonine kinase complex which regulates diverse cellular processes, including proliferation, differentiation, and survival. Active, membrane-bound KRAS binds and recruits RAF1 to the membrane, initiating the canonical KRAS-RAF1-MEK-ERK, MAPK signalling cascade. RAF1 activation (via dimerization) leads to sequential phosphorylation of MEK and then ERK. Activated ERK moves into the nucleus to regulate gene expression through phosphorylation of transcription factors. Mutations that maintain KRAS in its active, GTP-bound state drive constitutive MAPK pathway signalling and promote oncogenesis; KRAS represents the most frequently mutated oncogene in human cancers, accounting for approximately 80% of RAS-driven tumors.

Properties: RAF1 has three conserved regions CR1-CR3: 1) CR1 contains the KRAS-binding domain (RBD) and cysteine-rich domain (CRD); 2) CR2 has a 14-3-3 recognition site; and 3) CR3 (C-terminal), contains the kinase domain and a second 14-3-3 binding site. In the inactive state, a 14-3-3 dimer binds phosphorylated serines in CR2 and CR3 to maintain autoinhibition. Membrane-bound active GTP-KRAS binds the RBD of RAF1, while KRAS's CRD interacts with phospholipids, relieving autoinhibition and enabling RAF activation. Dimerization of RAF1 through its N‐terminal RBD or RBD-CRD domains differentially alters the dimerization mode of KRAS on both anionic and neutral membranes, facilitating the stabilization of a heterotetrameric KRAS-RAF complexes formed via dimerization of preformed RAS-RAF heterodimers.

Gene Ontology: serine/threonine protein kinase complex (GO:1902554); positive regulation of MAPK cascade (GO:0043410); protein serine/threonine kinase activity (GO:0004674)